Glycan: Cellobiose
KEGG glycan G00289
Also called: Glucoscilliroside; (Glc)2

Properties
  Mass: 342.3
  Composition: (Glc)2

Reactions
  Cellobiose + Orthophosphate <=> D-Glucose 1-phosphate + D-Glucose (R06056, EC 2.4.1.20)
  Cellobiose + H2O <=> 2 beta-D-Glucose (R06092, EC 3.2.1.21)
  Cellobiose + H2O <=> 2 D-Glucose (R06104, EC 3.2.1.74)
  Cellotriose + H2O <=> Cellobiose + D-Glucose (R06105, EC 3.2.1.74)
  ATP + Cellobiose <=> ADP + G10518 (R06176, EC 2.7.1.85)
  1,4-beta-D-Glucan(n+2) + H2O <=> 1,4-beta-D-Glucan(n) + Cellobiose (R06200, EC 3.2.1.4, 3.2.1.91)
  Cellobiose + Oxygen <=> G10590 + Hydrogen peroxide (R06244, EC 1.1.99.18)
  Cellobiose <=> G01630 (R06245, EC 5.1.3.11)
  Cellobiose + Acceptor <=> G10590 + Reduced acceptor (R06246, EC 1.1.99.18)
  Cellobiose + Quinone <=> G10590 + Hydroquinone (R06247, EC 1.1.99.18)

Comment
  Same as: C00185 C06421 C06422

Cross-references
  CCSD
  :
  51
  555
  2258
  3177
  4731
  4735
  6380
  10106
  10116
  15648
  17442
  23559
  23692
  26364
  26908
  28070
  31445
  32480
  32507
  33282
  34205
  35845
  36611
  36612
  36771
  36801
  38741
  38857
  38940
  39234
  40172
  40269
  41155
  41634
  41705
  42986
  43706
  44408
  44863
  44984
  45668
  45943
  46641
  47785
  47786
  48401
  48494
  49061
  49827
  50069
  50074
  50093
  50431
  GlyTouCan:
  G12460QS
  JCGGDB:
  JCGG-STR007736
